Reaction: 3-dehydroecdysone = 3-dehydro-2-deoxyecdysone
Not balanced or not checked.
Compounds:
- 3-dehydroecdysone (MNXM2610; chebi:17058), C27H42O6, charge 0, SMILES C[C@H]([C@H](O)CCC(C)(C)O)[C@H]1CC[C@@]2(O)C3=CC(=O)[C@@H]4CC(=O)[C@@H](O)C[C@]4(C)[C@H]3CC[C@]12C
- 3-dehydro-2-deoxyecdysone (MNXM6790; chebi:80532), C27H42O5, charge 0, SMILES C[C@H]([C@H](O)CCC(C)(C)O)[C@H]1CC[C@@]2(O)C3=CC(=O)[C@@H]4CC(=O)CC[C@]4(C)[C@H]3CC[C@]12C

The same reaction in each source database:
- KEGG: 3-Dehydro-2-deoxyecdysone <=> 3-Dehydroecdysone
- ModelSEED: 3-Dehydro-2-deoxyecdysone = 3-Dehydroecdysone

Names: R08139
EC numbers: 1.14.-.-
Source identifiers: KEGG R08139, ModelSEED rxn11525
MetaNetX MNXR111717
